Organism: Acinetobacter baumannii (strain ACICU)

Sub-pathway: betaine aldehyde from choline (cytochrome c reductase route)
Step 1 of 1: Oxygen-dependent choline dehydrogenase, gene betA (ACICU_00888), UniProt B2HV79, EC 1.1.99.1, 1.2.1.8
  choline + A = betaine aldehyde + AH2 [RHEA:17433]
  betaine aldehyde + NAD(+) + H2O = glycine betaine + NADH + 2 H(+) [RHEA:15305]
  Cofactors: FAD
  Function: Involved in the biosynthesis of the osmoprotectant glycine betaine. Catalyzes the oxidation of choline to betaine aldehyde and betaine aldehyde to glycine betaine at the same rate.
  Evidence for the pathway: by sequence model

Sub-pathway: betaine from betaine aldehyde
Step 1 of 1: Betaine aldehyde dehydrogenase, gene betB (ACICU_00889), UniProt B2HV80, EC 1.2.1.8
  betaine aldehyde + NAD(+) + H2O => glycine betaine + NADH + 2 H(+) [RHEA:15305]
  Cofactors: K(+)
  Evidence for the pathway: by sequence model

Pathway: betaine biosynthesis via choline pathway (amine and polyamine biosynthesis) in Acinetobacter baumannii (strain ACICU).
